Complex: DNA-directed RNA polymerase holoenzyme complex, SigmaS variant
Organism: Escherichia coli K-12
Complex Portal accession: CPX-4883
Also called: DNA-directed RNA polymerase holoenzyme complex, stationary-phase sigma factor variant; DNA-directed RNA polymerase holoenzyme complex, general stress sigma factor variant; DNA-directed RNA polymerase holoenzyme complex, Sigma38 variant
Assembly: Heterohexamer

Catalyzes the transcription of RNA from an DNA template by acting as a nucleotidyl transferase that polymerizes ribonucleotides at the 3-prime end of an RNA transcript. Five subunits, rpoA/alpha, rpoB/beta, rpoC/beta-prime and rpoZ/omega form the catalytic core. To initiate promoter specific DNA transcription, the core enzyme has to bind a sigma factor, which helps to direct the polymerase to specific promoters. rpoS efficiently transcribes genes involved in stress responses (including include starvation, hyperosmolarity, pH downshift, or non-optimal high or low temperature) and secondary metabolism as well as RNAs from intergenic regions. In conditions such as nutrient starvation or oxidative stress, rpoS is believed to take over transcription of genes important for cell survival that are under rpoD control during faster growth. Genes under the control of rpoS are characterized by promoter sequences very similar to rpoD-dependent genes but differ in conservation of the upstream promoter element and of the -35 sequence, and in the sequence immediately upstream of the -10 promoter element.

Properties: The RNAP holoenzyme structure resembles a crab claw with two pincers that generating a cleft for template DNA entry into the enzyme active site, located at the bottom of the cleft. The rpoC subunit forms one pincer, the clamp, and the rpoB subunit forms the other pincer. The clamp changes its position by moving between open and closed states. The formation of the alpha dimer is the first step in RNAP biogenesis and it acts as a scaffold for assembling the two largest subunits beta and beta-prime. One of the alpha subunits binds only to the beta subunit while the second alpha subunit largely contacts the beta-prime subunit but also makes minor contacts with the beta subunit. The omega subunit is the last component to assemble into the core complex and and binds mainly to the beta-prime subunit. The active site is formed by two double-psi beta-barrel domains, one from each of the rpoB and rpoC subunits.

Gene Ontology: DNA-templated transcription, initiation (GO:0006352); regulation of DNA-templated transcription, initiation (GO:2000142); cytosolic DNA-directed RNA polymerase complex (GO:0000345); DNA binding (GO:0003677); DNA-directed 5'-3' RNA polymerase activity (GO:0003899)

Components:
- magnesium(2+) (CHEBI:18420), 1 copy
- zinc(2+) (CHEBI:29105), 2 copies
- rpoA (DNA-directed RNA polymerase subunit alpha, UniProt P0A7Z4), 2 copies
- rpoZ (DNA-directed RNA polymerase subunit omega, UniProt P0A800), 1 copy
- rpoC (DNA-directed RNA polymerase subunit beta', UniProt P0A8T7), 1 copy
- rpoB (DNA-directed RNA polymerase subunit beta, UniProt P0A8V2), 1 copy
- rpoS (RNA polymerase sigma factor RpoS, UniProt P13445), 1 copy

EC: 2.7.7.6
Rhea reactions: RHEA:21248
PDB structures: 3lu0
Evidence: biological system reconstruction evidence based on paralogy evidence used in manual assertion (ECO:0005546)
References: PMID 28666008, PMID 30109846, PMID 21398637